# PTH
Type: protein
Organism: Homo sapiens
Identifier: P01270
Protein name: Parathyroid hormone

Curated causal relations that act on it:
1. GCM2 (Chorion-specific transcription factor GCMb) increases the expression of PTH by transcriptional regulation (indirect).
  Evidence (PMID 20558332; Homo sapiens, parathyroid hormone secreting cell): We found that GCMB binds to the PTH gene 5'-promoter (-390/-383 bp) and positively regulates its transcription.